dauricine
Homo sapiens, Comparative Toxicogenomics Database, MeSH C035934

Interactions in context:
- CYP3A4 protein results in increased glutathionylation of dauricine (PMID 19358519)
- [CYP3A4 protein results in increased glutathionylation of dauricine] which results in increased chemical synthesis of N-desmethyldauricine (PMID 19358519)
- [CYP3A4 protein results in increased glutathionylation of dauricine] which results in increased chemical synthesis of quinone methide (PMID 19358519)
- CYP3A4 protein results in increased oxidation of and results in increased activity of dauricine (PMID 19358519)
- Ketoconazole inhibits the reaction [CYP3A4 protein results in increased glutathionylation of dauricine] (PMID 19358519)

Effects on cell and tissue processes:
- dauricine results in decreased cellular metabolic process, in Mammary Glands, Human, Cell Line, Tumor (PMID 38908813)
- dauricine results in decreased cellular metabolic process, in MDA-MB-231 Cells (PMID 38908813)
